GATA2: pathway-derived functional interactions
Reactome functional interaction network. Organism: Homo sapiens.

GATA2 acts on [expression control, same complex, shared input] FLI1, SPI1, ZFPM1, ZFPM2.
GATA2 acts on [expression control, same complex] TCF12.
GATA2 acts on [expression control] ABCB10, ABL1, ACVRL1, ADGRF1, AGT, AHSG, AMOTL2, ANG, ANGPT2, ANKRD1, ANXA2, ANXA3, ARHGAP22, ATF6B, BCL10, BCR, BEND3, BNC1, BRCA1, BTG2, C3, CCL2, CCN2, CD34, CD4, CD93, CEACAM1, CLU, COL4A2, CRKL, CTSH, CXCL8, DCHS1, DCN, DKK1, DLK1, DRC7, DUSP6, EDN1, EGFL7, EGR1, EPHB4, ERBB3, ERG, ESM1, ETV4, FABP3, FANK1, FAXDC2, FHL2, FN1, FOXF1, FOXL1, FOXO3, FREM1, GADD45A, GATA1, GATA6, GBA2, GPC3, HAMP, HEMGN, HES1, HHEX, HIRA, HIVEP1, HLF, HNF1A, HOXA2, HOXA3, HOXD1, HPN, HSPG2, HYAL1, IER3, IGSF1, IL13, IL34, ING3, INSIG2, IRF2BP2, ITGA2, ITGA2B, JUP, KCNH2, KLF1, LIMS1, LPAR1, LRRC32, LRRC8A, LYL1, MACC1, MAPK1, MED15, MIDEAS, MMD, MRPL40, MYC, MYCT1, MYO7A, NANOS3, NDRG2, NFE2, NFIB, NLE1, NR0B2, NR2F2, NR3C1, NR5A1, NTSR1, PDGFRA, PDGFRB, PECAM1, PEG10, PHF19, PICALM, PIK3CA, PKIA, PKIG, PKM, PLXND1, PMF1, PPM1F, PRAME, PRMT1, PTPRB, QKI, RAMP2, RBPJ, RELN, RHOJ, ROBO4, S1PR1, SDCBP, SEMA3A, SERPINE1, SERPINF2, SIN3B, SLC39A5, SLC40A1, SMAD7, SMARCA5, SOCS2, SP100, SP5, SPATA46, STAT5A, TBX19, TBX2, TBX4.
GATA2 acts on [expression control] TESC, THAP7, THBS1, TLR4, TLR9, TMEM119, TMEM91, TNFRSF1A, TXNDC2, UBE2L3, UNC45B, VIM, YWHAE, ZEB1, ZIM2, ZMYND8, ZNF117, ZNF280A, ZNF280B, ZNF595, ZNF718, ZNF77, ZNF792, ZSCAN31.
GATA2 is acted on by [activation] CCNH, CDK7, MNAT1.
GATA2 is acted on by [expression control] CTBP2, GABPA, SUZ12, TFAP2A, TFAP2C, ZBTB7A.
GATA2 is functionally linked, without direction, to [same complex, same reaction, shared input] FOS, JUN.
GATA2 is functionally linked, without direction, to [same complex, shared input] CBFB, HDAC3, HDAC5, MYB, RUNX1, TAL1.
GATA2 is functionally linked, without direction, to [same complex] LDB1, LMO1, LMO2, TCF3.
GATA2 is functionally linked, without direction, to [same reaction] ARNT, CEBPA, CREBBP, EP300, HIF1A, LEF1.